ZCCHC12 (Homo sapiens): relations recorded in Comparative Toxicogenomics Database
Gene-to-gene relations here were derived automatically, often by joining two papers through a shared chemical. They need not mean that one gene acts on the other.

ZCCHC12 is affected by 2-methylcholine [PMID 21179406]; 5-aza-2'-deoxycytidine [PMID 23300844]; CGP 52608 [PMID 28238834]; Copper [PMID 20971185]; N(alpha)-methyl-L-tryptophan [PMID 31054353]; S-(1,2-dichlorovinyl)-L-cysteine [PMID 35811015]; Silver [PMID 26014281]; acrylamide [PMID 32763439]; all-trans-retinoic acid [PMID 21934132]; benzo[a]pyrene [PMID 27901495]; cisplatin [PMID 23300844]; copper(II) sulfate [PMID 19549813]; doxorubicin [PMID 30031762]; ethanol [PMID 23378141]; folic acid [PMID 23378141]; irinotecan [PMID 18927307]; lead(0) [PMID 28903495]; lipopolysaccharide [PMID 35811015]; methylisothiazolinone [PMID 31629900]; thapsigargin [PMID 22378314, 29453283]; tunicamycin [PMID 22378314]; urethane [PMID 28818685]; valproic acid [PMID 21427059, 23179753, 25979313, 28001369].
ZCCHC12 is in a complex with RORA.